Organism: Bacillus anthracis

Sub-pathway: L-isoleucine from 2-oxobutanoate
Step 2 of 4: Ketol-acid reductoisomerase (NADP(+)) 1, gene ilvC1 (BA_1419), UniProt Q81T69, EC 1.1.1.86
  (2R)-2,3-dihydroxy-3-methylbutanoate + NADP(+) = (2S)-2-acetolactate + NADPH + H(+) [RHEA:22068]
  (2R,3R)-2,3-dihydroxy-3-methylpentanoate + NADP(+) = (S)-2-ethyl-2-hydroxy-3-oxobutanoate + NADPH + H(+) [RHEA:13493]
  Cofactors: Mg(2+)
  Function: Involved in the biosynthesis of branched-chain amino acids (BCAA). Catalyzes an alkyl-migration followed by a ketol-acid reduction of (S)-2-acetolactate (S2AL) to yield (R)-2,3-dihydroxy-isovalerate. In the isomerase reaction, S2AL is rearranged via a Mg-dependent methyl migration to produce 3-hydroxy-3-methyl-2-ketobutyrate (HMKB). In the reductase reaction, this 2-ketoacid undergoes a metal-dependent reduction by NADPH to yield (R)-2,3-dihydroxy-isovalerate.
  Evidence for the pathway: by sequence model
Step 2 of 4: Ketol-acid reductoisomerase (NADP(+)) 2, gene ilvC2 (BA_1852), UniProt Q81S27, EC 1.1.1.86
  (2R)-2,3-dihydroxy-3-methylbutanoate + NADP(+) = (2S)-2-acetolactate + NADPH + H(+) [RHEA:22068]
  (2R,3R)-2,3-dihydroxy-3-methylpentanoate + NADP(+) = (S)-2-ethyl-2-hydroxy-3-oxobutanoate + NADPH + H(+) [RHEA:13493]
  Cofactors: Mg(2+)
  Function: Involved in the biosynthesis of branched-chain amino acids (BCAA). Catalyzes an alkyl-migration followed by a ketol-acid reduction of (S)-2-acetolactate (S2AL) to yield (R)-2,3-dihydroxy-isovalerate. In the isomerase reaction, S2AL is rearranged via a Mg-dependent methyl migration to produce 3-hydroxy-3-methyl-2-ketobutyrate (HMKB). In the reductase reaction, this 2-ketoacid undergoes a metal-dependent reduction by NADPH to yield (R)-2,3-dihydroxy-isovalerate.
  Evidence for the pathway: by sequence model
Step 3 of 4: Dihydroxy-acid dehydratase, gene ilvD (BA_1853), UniProt Q81S26, EC 4.2.1.9
  (2R)-2,3-dihydroxy-3-methylbutanoate => 3-methyl-2-oxobutanoate + H2O [RHEA:24809]
  (2R,3R)-2,3-dihydroxy-3-methylpentanoate => (S)-3-methyl-2-oxopentanoate + H2O [RHEA:27694]
  Cofactors: [2Fe-2S] cluster, Mg(2+)
  Evidence for the pathway: by sequence model

Pathway: L-isoleucine biosynthesis (amino-acid biosynthesis) in Bacillus anthracis.
